Ortholog: 4a-hydroxytetrahydrobiopterin dehydratase
KEGG ortholog K01724
Symbol: PCBD, phhB
EC: 4.2.1.96

## Reactions catalysed
* 4a-Hydroxytetrahydrobiopterin <=> Dihydrobiopterin + H2O (R04734)

## Pathways
* Folate biosynthesis (map00790)
* Metabolic pathways (map01100)

## Diseases
* Phenylketonuria (H00167)

## Functional classification
* KEGG Orthology (KO) > Brite Hierarchies > Protein families: signaling and cellular processes > Exosome
* Enzymes > 4. Lyases > 4.2  Carbon-oxygen lyases > 4.2.1  Hydro-lyases > 4.2.1.96  4a-hydroxytetrahydrobiopterin dehydratase
* Exosome > Exosomal proteins > Exosomal proteins of other body fluids (saliva and urine)

## Genes in model organisms
* Homo sapiens (human): PCBD1, PCBD2
* Mus musculus (house mouse): Pcbd1, Pcbd2
* Drosophila melanogaster (fruit fly): Pcd
* Caenorhabditis elegans (nematode): pcbd-1
* Saccharomyces cerevisiae (budding yeast): MCO14
* Arabidopsis thaliana (thale cress): AT1G29810, AT5G51110
* Rattus norvegicus (rat): Pcbd1, Pcbd2
* Danio rerio (zebrafish): pcbd1
* Schizosaccharomyces pombe (fission yeast): omt2
* Mycobacterium tuberculosis H37Rv: Rv1159A, moaB1
* Pseudomonas aeruginosa PAO1: phhB
* Synechocystis sp. PCC 6803: dcoH

## Cross-references
* COG: COG2154
* GO: 0008124

## References
* Hauer CR et al. Phenylalanine hydroxylase-stimulating protein/pterin-4 alpha-carbinolamine dehydratase from rat and human liver. Purification, characterization, and complete amino acid sequence. J Biol Chem 268:4828-31 (1993) PMID:8444860
